Pathway figure: Signaling Pathways and Targets of Natural Compounds from Traditional Chinese Medicine in Treating Ischemic Stroke
Paper: The Signaling Pathways and Targets of Natural Compounds from Traditional Chinese Medicine in Treating Ischemic Stroke. Xing-Hua Li, et al. Molecules. 2022 May;27(10):3099. PMC9148018, F1

Caption: JAK/STAT signaling pathway and the chemical structure of natural compounds.
